C4 photosynthetic carbon assimilation cycle, PEPCK type

Organisms with evidence: Zea mays, Megathyrsus maximus, Urochloa panicoides
Source: PlantCyc 17.0

Reactions in order:
1. pyruvate + L-glutamate <=> L-alanine + 2-oxoglutarate (EC 2.6.1.2; ALANINE-AMINOTRANSFERASE-RXN)
   enzyme: alanine:2-oxoglutarate aminotransferase [Arabidopsis thaliana], encoded by AOAT1 (AT1G23310); located in peroxisome; evidence: PMID 12631323, 12529529. Note: AOAT1 (GGAT1) is peroxisomal located. Knock-out plants have reduced activity of AOAT, GPAT (glutamate:pyruvate aminotransferase), AGAT (alanine:glyoxylate aminotransferase) and GGAT (glutamate:glyoxylate aminotransferase). The GGAT and AGAT activities were reduced most drastically. These indicate AOAT1 is primarily involved in photorespiration. Similary, AOAT2 (GGAT2), which is predicted to be located in the peroxisome, is likely involved in photorespiration. In vitro assay of the recombinant proteins indicated that GGAT1 and GGAT2 have four aminotransferase activities, namely GGAT, AGAT, GPAT and AOAT. The two recombinant proteins exhibited very similar Km values towards amino acid substrates glutamate and alanine, as well as the oxoacid substrates glyoxylate, pyruvate and 2-oxoglutarate.
   enzyme: alanine transaminase [Arabidopsis thaliana], encoded by AOAT1 (AT1G23310); located in peroxisome; evidence: PMID 12631323, 12529529. Note: AOAT1 (GGAT1) is peroxisomal located. Knock-out plants have reduced activity of AOAT, GPAT (glutamate:pyruvate aminotransferase), AGAT (alanine:glyoxylate aminotransferase) and GGAT (glutamate:glyoxylate aminotransferase). The GGAT and AGAT activities were reduced most drastically. These indicate AOAT1 is primarily involved in photorespiration. Similary, AOAT2 (GGAT2), which is predicted to be located in the peroxisome, is likely involved in photorespiration. In vitro assay of the recombinant proteins indicated that GGAT1 and GGAT2 have four aminotransferase activities, namely GGAT, AGAT, GPAT and AOAT. The two recombinant proteins exhibited very similar Km values towards amino acid substrates glutamate and alanine, as well as the oxoacid substrates glyoxylate, pyruvate and 2-oxoglutarate.
   enzyme: L-alanine:2-oxoglutarate aminotransferase [Arabidopsis thaliana], encoded by TAA1 (AT1G70560); evidence: PMID 18394996, 18394997. Note: The TAA1 protein is involved in the formation of indole-3-pyruvate, a precursor to indole-3-acetate (IAA), a biologically important auxin that acts as a phytohormone in many plant species [PMID 18394996, 18394997, 15749753]. In vitro assays reveal that this pyridoxal 5'-phosphate (PLP)-dependent aminotransferase can act on a number of different L-amino acids, including L-phenylalaine, L-tyrosine, L-leucine, L-alanine, L-methionine, and L-glutamine using either pyruvate or 2-oxoglutarate as a cosubstrate. However, enzymatic assays, in silico docking experiments, and mutant phenotypic analyses all suggest that L-tryptophan is the in vivo substrate for this enzyme [PMID 18394996, 18394997]. TAA1 has a Km of 0.29 mM and a Vmax of 12.9 μM/min when tested with L-tryptophan and pyruvate. It is unclear whether pyruvate or 2-oxoglutarate is the more biologically relevant cosubstrate for this enzyme. The gene encoding this protein was identified in screens for shade avoidance mutants and mutants with a weak ethylene insensitivity suggesting that the auxin synthesized through a TAA1-mediated pathway is particularly important for the responses to specific environmental and hormonal stimuli. In addition, normal developmental processes, such as embryogenesis, that require proper auxin levels, are disrupted when TAA1 and one or more of its closely related family members (i.e. TAR1 and TAR2) are knocked-out in Arabidopsis plants. This enzyme activity appears to be widely distributed in the plant kingdom, based on the ability of enzymatic extracts from 30 different species distributed among 16 families, to catalyze the formation of IPA in a transaminase reaction. Three species of algae also have this activity.
   enzyme: alanine transaminase [Megathyrsus maximus], gene not recorded. Note: Alanine aminotransferase activity, along with other C4 enzymes, was detected in leaf extracts of Panicum maximum. No further information is available about this enzyme's properties.
   enzyme: alanine transaminase [Arabidopsis thaliana], encoded by AOAT4 (AT1G17290); located in cytosol; evidence: PMID 17319845. Note: Expression of AlaAT1 and AlaAT2 (AOAT4 and AOAT3, respectively) are induced under hypoxic conditions, oxygen stress. Comparison of the AlaAT1 knock-out mutants with wild type plants for alanine concentration changes over hypoxic stress and the subsequent recovery indicated that AlaAT1 is primarily involved in alanine breakdown during recovery from low oxygen stress. Alanine biosynthesis under hypoxia does not require AlaAT1 activity.
   enzyme: alanine transaminase [Panicum miliaceum], encoded by AlaAT-2; evidence: PMID 1450385. Note: A cDNA of putative alanine aminotransferase was cloned from the NAD-ME type C4 plant Panicum miliaceum. It was found to express in both mesophyll and bundle sheath cells, and the gene expression was light-inducible. The mRNA accumulation increased dramatically during greening in both cell types which is in agreement with its predicted role in C4 photosynthesis. No experimental information regarding enzyme property or activity of alanine transaminase from Panicum miliaceum or any other NAD-ME type C4 plant could be found in the literature.
   enzyme: Alanine aminotransferase 2, mitochondrial, encoded by AT1G72330
   enzyme: alanine transaminase [Zea mays], encoded by alt7, alt8 (Zm00001d007937)
   enzyme: alanine:2-oxoglutarate aminotransferase [Arabidopsis thaliana], encoded by AOAT2 (AT1G70580); located in peroxisome; evidence: PMID 12529529. Note: In vitro assay of the recombinant proteins indicated that GGAT1 and GGAT2 have four aminotransferase activities, namely GGAT, AGAT, GPAT and AOAT. The two recombinant proteins exhibited very similar Km values towards amino acid substrates glutamate and alanine, as well as the oxoacid substrates glyoxylate, pyruvate and 2-oxoglutarate. AOAT2 (GGAT2), which is predicted to be located in the peroxisome, is likely involved in photorespiration.
   enzyme: alanine transaminase [Arabidopsis thaliana], encoded by AOAT2 (AT1G70580); located in peroxisome; evidence: PMID 12529529. Note: In vitro assay of the recombinant proteins indicated that GGAT1 and GGAT2 have four aminotransferase activities, namely GGAT, AGAT, GPAT and AOAT. The two recombinant proteins exhibited very similar Km values towards amino acid substrates glutamate and alanine, as well as the oxoacid substrates glyoxylate, pyruvate and 2-oxoglutarate. AOAT2 (GGAT2), which is predicted to be located in the peroxisome, is likely involved in photorespiration.
   follows step 3
2. L-alanine => L-alanine (TRANS-RXN-399; transport across a membrane, sides not stored in this copy)
   no enzyme is linked to this step in the database
3. 2-oxoglutarate + L-alanine <=> L-glutamate + pyruvate (EC 2.6.1.2; RXN-13698)
   enzyme: alanine transaminase [Megathyrsus maximus], gene not recorded. Note: Alanine aminotransferase activity, along with other C4 enzymes, was detected in leaf extracts of Panicum maximum. No further information is available about this enzyme's properties.
   enzyme: alanine transaminase [Panicum miliaceum], encoded by AlaAT-2; evidence: PMID 1450385. Note: A cDNA of putative alanine aminotransferase was cloned from the NAD-ME type C4 plant Panicum miliaceum. It was found to express in both mesophyll and bundle sheath cells, and the gene expression was light-inducible. The mRNA accumulation increased dramatically during greening in both cell types which is in agreement with its predicted role in C4 photosynthesis. No experimental information regarding enzyme property or activity of alanine transaminase from Panicum miliaceum or any other NAD-ME type C4 plant could be found in the literature.
   follows step 1
4. pyruvate + phosphate + ATP <=> H+ + phosphoenolpyruvate + AMP + pyrophosphate (EC 2.7.9.1; PYRUVATEORTHOPHOSPHATE-DIKINASE-RXN)
   enzyme: pyruvate, phosphate dikinase [Zea mays], encoded by pdk1 cytosol (Zm00001d038163); located in plastid stroma, cytosol; evidence: PMID 3006590, 1668653, 19329568. Note: Very abundant in leaves. Levels are higher in mesophyll cells, but also occurs in bundle sheath cells. Activity requires light to be active, and rapidly responds to light intensities. A bifunctional PDK regulatory protein phosphorylates a threonine in the active site, and also, dephosphorylates the same PDK threonine. The unphosphorylated protein is active. The chloroplastic isoform encoded by pdk1 has an additional 65 amino acids over the cytosolic isoform encoded by pdk1 cytosol, and transcribed from a different pdk1 promoter. The mature chloroplast isoform is nearly identical to the cytosolic save for the first 10 amino acids (66-75 on the plastid form). The cytosolic isoform, read from a different promoter on the pdk1 gene, is prevalent in late endosperm development, and functions distinct from the canonical C4-PDK, encoded in the pdk1 cytosol transcript.
   enzyme: pyruvate phosphate dikinase [Megathyrsus maximus], gene not recorded
5. phosphoenolpyruvate => phosphoenolpyruvate (TRANS-RXN-400; transport across a membrane, sides not stored in this copy)
   no enzyme is linked to this step in the database
6. phosphoenolpyruvate + hydrogen carbonate => phosphate + oxaloacetate (EC 4.1.1.31; PEPCARBOX-RXN)
   enzyme: phosphoenolpyruvate carboxylase [Amaranthus hypochondriacus], gene not recorded; activated by phosphate
   enzyme: phosphoenolpyruvate carboxylase [Megathyrsus maximus], gene not recorded; evidence: PMID 17337522. Note: In Panicum maximum, two critical enzymes of the C4 pathway phosphoenolpyruvate carboxylase (PEPC) and phosphoenolpyruvate carboxykinase (PEPCK) were found to be coordinately regulated by light and CO2. Under high light intensity and high CO2 concentrations, PEPC was maximally phosphorylated which led to its maximum activation. Under the same conditions, PEPCK was dephosphorylated which however led to its activation. The two enzymes showed very similar but inverse pattern of phosphorylation in response to light and CO2. In addition, the PEPC activity from Panicum maximum was found to be cold-sensitive. Assay of an unpurified protein extracts indicated a loss of 40-60% activity after a cold treatment (45 min or 60 min incubation at 0 degree, Celsius).
   enzyme: phosphoenolpyruvate carboxylase [Panicum miliaceum], gene not recorded
   enzyme: phosphoenolpyruvate carboxylase, gene not recorded; activated by phosphoenolpyruvate, glycine (allosteric), β-D-glucose 6-phosphate (allosteric); inhibited by L-aspartate (allosteric), (S)-malate (allosteric); evidence: PMID 10652147, 10531501, 3355158. Note: There are at least three isozymes of phosphoenolpyruvate carboxylase (PEPC) in maize, the C3 form (involved in C3 photosynthesis, Calvin cycle), the C4 form (involved in C4 photosynthesis, described here), and the root form. The C4 PEPC is located in the cytosol of mesophyll cells of leaves and is encoded by the maize pep1 gene. The C4 PEPC is reversibly regulated by phosphorylation. It is phosphorylated at a conserved N-terminal serine during the day time to become a more active form and dephosphorylated during the night to a less active form.
   enzyme: phosphoenolpyruvate carboxylase [Arabidopsis thaliana], encoded by PPC3 (AT3G14940); evidence: PMID 17894783, 20202167. Note: Phosphoenolpyruvate carboxylase (PEPC) is an enzyme often associated with photosynthesis in C4 plants such as Zea mays (see ZmPEPC). However, in C3 plants, such as Arabidopsis thaliana col, this enzyme may also play a role in several processes such as replenishing depleted TCA cycle compounds that have been used for nitrogen assimilation or providing carbon skeletons for nitrogen remobilization during senescence [PMID 17894783, 20202167]. There are two types of PEPCs found in plants. This PPC3 enzyme is one of three "plant-type PEPCs" found in Arabidopsis thaliana col. Overexpression of this enzyme in E.coli increased the PEP carboxylase activity of the extract indicating that this protein does have catalytic activty. Interestingly, PPC3 and the other plant-type PEPCs may interact with with bacterial-type PEPCs to form complexes that allow PEPC activity to persist under conditions that would normally inhibit plant-type PEPC activity. Arabidopsis has one bacterial-type PEPC, PPC4. When expressed alone in E.coli this protein had no PEPC activity. However, when the RcPPC4 ortholog from Ricinus communis (castor bean) was incubated with PPC3 from Arabidopsis, an active heterooligomeric complex with novel PEPC enzymatic properties was generated. This supports the previous finding of this type of heterooligomeric complex in vivo in castor bean. Further work will be required to determine if a similar complex is formed in Arabidopsis, and, if so, what its enzymatic properties and biological significance are.
   follows step 4
7. oxaloacetate + L-glutamate <=> L-aspartate + 2-oxoglutarate (EC 2.6.1.1; ASPAMINOTRANS-RXN)
   enzyme: aspartate transaminase [Arabidopsis thaliana], encoded by ACS12 (AT5G51690); evidence: PMID 12968022. Note: When recombinantly expressed in E. coli, this enzyme was shown not to have ACS activity.
   enzyme: aspartate transaminase [Arabidopsis thaliana], encoded by ASP2 (AT5G19550); located in cytosol; evidence: PMID 12068109. Note: Two genes, ASP2 and ASP4, encode cytosolic aspartate aminotransferase (AAT). ASP2 encodes the major cytosolic isoform. ASP2 mutants have less than 6% cytosolic AAT activity. One of the ASP2 mutants, aat2-2, shows a reduction of aspartate level in light-grown plants, and a reduction of aspartate-derived asparagine level in dark-grown plants. It supports the model that ASP2 is responsible for synthesizing the bulk of aspartate in the light, which supplies the precursor for asparagine synthesis in the dark. In addition, the aat2-2 mutant has a dramatic decrease in aspartate and asparagine levels in siliques, indicating it is also responsible for aspartate and asparagine synthesis for seed storage.
   enzyme: Aspartate aminotransferase 3, chloroplastic, encoded by AT5G11520
   enzyme: aspartate transaminase [Arabidopsis thaliana], encoded by ASP1 (AT2G30970); located in mitochondrion
   enzyme: aspartate transaminase [Arabidopsis thaliana], encoded by ACS10 (AT1G62960); evidence: PMID 12968022
   enzyme: Aspartate aminotransferase, cytoplasmic isozyme 2, encoded by AT1G62800
   enzyme: aspartate aminotransferase [Megathyrsus maximus], gene not recorded
   enzyme: Bifunctional aspartate aminotransferase and glutamate/aspartate-prephenate aminotransferase [Arabidopsis thaliana], encoded by AT2G22250; located in plastid
   enzyme: aspartate transaminase [Arabidopsis thaliana], encoded by ASP5 (AT4G31990); located in plastid
   enzyme: aspartate transaminase [Panicum miliaceum], encoded by AAT3; located in mitochondrion. Note: Three isoforms of aspartate transaminase were found in Panicum miliaceum. This is the mitochondrial isoform.
   enzyme: aspartate transaminase [Zea mays], encoded by Zm00001d018386; located in plastid stroma; evidence: PMID 23933881, 22186372, 1200976. Note: Likely plastidic, based on sequence. Of 5 members of the maize GOT family, the only isoform found at high levels of protein in mature green leaf lamina at V8 growth stage. It plays a major role in maize photosynthesis, with aspartate accounting for 1/4 of fixed C02 sent to bundle sheath cells for subsequent decarboxylation. The other GOT members include GDQC-108917,GDQC-107064,GDQC-106766, and GDQC-113402, first described by.
   follows step 9
8. L-aspartate => L-aspartate (TRANS-RXN-373; transport across a membrane, sides not stored in this copy)
   no enzyme is linked to this step in the database
9. L-aspartate + 2-oxoglutarate <=> L-glutamate + oxaloacetate (EC 2.6.1.1; RXN-13697)
   enzyme: aspartate transaminase [Panicum miliaceum], encoded by AAT2; located in cytosol. Note: Three isoforms of aspartate transaminase were found in Panicum miliaceum. This is the cytosolic isoform.
   enzyme: aspartate aminotransferase [Megathyrsus maximus], gene not recorded
   follows step 7
10. H+ + NADPH + oxaloacetate <=> (S)-malate + NADP+ (EC 1.1.1.82; MALATE-DEHYDROGENASE-NADP+-RXN)
   enzyme: malate dehydrogenase (NADP) [Megathyrsus maximus], gene not recorded
   enzyme: NADP malate dehydrogenase [Zea mays], encoded by G-61. Note: This enzyme is located in the chloroplasts of mesophyll cells.
   enzyme: malate dehydrogenase (NADP) [Spinacia oleracea], gene not recorded; located in chloroplast
   follows step 6
11. (S)-malate => (S)-malate (TRANS-RXN-374; transport across a membrane, sides not stored in this copy)
   no enzyme is linked to this step in the database
12. (S)-malate + NADP+ => pyruvate + CO2 + NADPH (EC 1.1.1.40; MALIC-NADP-RXN)
   enzyme: malate dehydrogenase NADP+ (oxaloacetate-decarboxylating) [Zea mays], encoded by me1. Note: The ME3 (aka ME1) malic enzyme is located in the chloroplasts of bundle sheath cells and is the main enzyme that decarboxylates malate in the bundle sheath.
   enzyme: NADP-malic enzyme [Arabidopsis thaliana], encoded by NADP-ME2 (AT5G11670); located in cytosol; evidence: PMID 19807880, 18288573, 16113210. Note: The NADP-ME2 enzyme catalyzes the NADP+- dependent oxidative decarboxylation of (S)-malate leading to the formation of pyruvate [PMID 19725876, 16113210, 18288573]. It can also act in the reverse direction in a reductive carboxylation reaction. In addition, it can also carry out pyruvate reduction and oxaloacetate decarboxylation in vitro though these reactions were observed under non-physiological conditions (e.g. pH 5.5). NADP-ME2 can form homooligomers, most likely octamers and/or hexamers. It is one of the three cytosolic isoforms found in Arabidopis [PMID 19725876, 16113210, 18288573]. The NADP-ME2 transcript appears to be constitutively expressed based on RT-PCR analyses. Based on mutant analyses, NADP-ME2 appears to be the major source of NADP-ME activity in mature Arabidopsis plants. It may serve several purposes including providing reducing power for monolignol biosynthesis for lignin production, for controlling pH in the xylem via regulation of malate levels, and for also providing reducing power in general for several biosynthetic processes that take place in the cytosol.
   enzyme: NADP-malic enzyme [Arabidopsis thaliana], encoded by NADP-ME4 (AT1G79750); located in chloroplast; evidence: PMID 18288573, 16113210. Note: The NADP-ME4 enzyme catalyzes the NADP+- dependent oxidative decarboxylation of (S)-malate leading to the formation of pyruvate [PMID 16113210, 18288573]. It can also act in the reverse direction in a reductive carboxylation reaction. In fact, its activity in this reverse direction was almost 2-fold higher than its activity in the forward direction. This activity was substantially inhibited by malate. In addition, NADP-ME4 can also carry out pyruvate reduction and oxaloacetate decarboxylation in vitro though these reactions were observed under non-physiological conditions (e.g. pH 5.5). NADP-ME4 can form both dimers and tetramers. In a family of four NADP-MEs found in Arabidopsis, it is the only one that localizes to the plastid while the other three appear to be cytosolic [PMID 16113210, 18288573]. The NADP-ME4 transcript appears to be constitutively expressed based on RT-PCR analyses. NADP-ME4 may play a role in providing pyruvate for acetyl-CoA production to serve as an input into fatty acid biosynthesis initiation (type II).
   enzyme: malate dehydrogenase (oxaloacetate-decarboxylating) (NADP+) [Zea mays], encoded by me2 (Zm00001d037962)
   enzyme: NADP-malic enzyme [Arabidopsis thaliana], encoded by NADP-ME1 (AT2G19900); evidence: PMID 18288573, 16113210. Note: The NADP-ME1 enzyme catalyzes the NADP+- dependent oxidative decarboxylation of (S)-malate leading to the formation of pyruvate [PMID 16113210, 18288573]. It can also act in the reverse direction in a reductive carboxylation reaction. In addition, it can also carry out pyruvate reduction and oxaloacetate decarboxylation in vitro though these reactions were observed under non-physiological conditions (e.g. pH 5.5). NADP-ME1 can form homooligomers, most likely octamers and/or hexamers. It is also believed to be a cytosolic protein [PMID 16113210, 18288573]. The NADP-ME1 transcript appears to be preferentially expressed in roots based on RT-PCR analyses. More specifically, promoter:GUS experiments reveal that it is expressed during the late stages of embryogenesis, that during germination, its expression is restricted to the root tip, and in mature plants, it is only detected in some secondary roots. This enzyme is notably different from the other NADP-MEs from Arabidopsis based on its catalytic properties. Its exact function in vivo has not be determined but it may play a role in organic acid cycling and may employ respiratory CO2 in this process.
   enzyme: NADP-malic enzyme [Arabidopsis thaliana], encoded by NADP-ME3 (AT5G25880); located in cytosol; evidence: PMID 18288573, 16113210. Note: The NADP-ME3 enzyme catalyzes the NADP+- dependent oxidative decarboxylation of (S)-malate leading to the formation of pyruvate [PMID 19725876, 16113210, 18288573]. It can also act in the reverse direction in a reductive carboxylation reaction and can utilize NAD+ for the oxidative decarboxylation of (S)-malate, but with a lower kcat than in the presence of NADP+. In addition, it can also carry out pyruvate reduction and oxaloacetate decarboxylation in vitro though these reactions were observed under non-physiological conditions (e.g. pH 5.5). NADP-ME3 can form homooligomers, most likely octamers and/or hexamers. It is one of the three cytosolic isoforms in Arabidopsis [PMID 19725876, 16113210, 18288573]. The NADP-ME3 transcript appears to be preferentially expressed in trichomes and pollen. In the trichomes, this enzyme may provide reducing power to help with glutathione-mediated detoxification of xenobiotics and cytotoxins.
   follows step 10
13. oxaloacetate + ATP <=> CO2 + phosphoenolpyruvate + ADP (EC 4.1.1.49; PEPCARBOXYKIN-RXN)
   enzyme: phosphoenolpyruvate carboxykinase [Arabidopsis thaliana], encoded by PCK1 (AT4G37870); located in cytosol; evidence: PMID 19807880. Note: PCK1 is a cytosolic enzyme that has phosphoenolpyruvate carboxykinase (PEPCK) activity. The function of this enzyme was demonstrated through a reduction in PEPCK activity observed in the leaf veins of a pck1-2 mutant. This suggests that although there is a PEPCK2 (PCK2) ortholog of this enzyme in Arabidopsis thaliana col, PCK1 is likely to provide the majority of the PEPCK activity present in leaf veins.
   enzyme: phosphoenolpyruvate carboxykinase [Megathyrsus maximus], encoded by PEPCK; evidence: PMID 17337522, 11788761. Note: In Panicum maximum, two critical enzymes of the C4 pathway phosphoenolpyruvate carboxylase (PEPC) and phosphoenolpyruvate carboxykinase (PEPCK) were found to be coordinately regulated by light and CO2. Under high light intensity and high CO2 concentrations, PEPC was maximally phosphorylated which led to its maximum activation. Under the same conditions, PEPCK was dephosphorylated which however also led to its activation. Previously PEPCK was shown in in vitro assays to have very low affinity with CO2, thus suggesting its main activity in decarboxylation. In vitro assay of the purified enzyme, from Panicum maximum, under physiological conditions with micromolar concentration of Mn2+ and millimolar concentration of Mg2+, started to indicate that PEPCK catalyzes a reversible reaction in vivo. Regulation mechanisms to balance the forward and reverse reactions remain to be further studied.
   enzyme: phosphoenolpyruvate carboxykinase [Zea mays], encoded by Zm00001d028471; evidence: PMID 22186372, 24435212. Note: The decarboxylation reaction accounts for transfer to bundle sheath cells of 25% of CO2 fixed in mesophyll cells, with the remaining C02 transfer by way of me1 decarboxylation.. Protein levels are high in mature green leaf, about 5X greater than the GDQC-109294 gene product [PMID 23933881]. Trancripts are 9-10X higher in bundle sheath compared in mesophyll [PMID 23933881]. The N-teminus contains a conservered Ser55 that is phosphorylated and may be a switch in regulation of the enzyme activity.
   follows step 9, 6
14. CO2 + H2O <=> hydrogen carbonate + H+ (EC 4.2.1.1; RXN0-5224)
   enzyme: carbonic anhydrase [Chlamydomonas reinhardtii], encoded by Cre12.g485050; evidence: PMID 17557885. Note: carbonic anhydrase 6, beta type, choroplast stroma localization: chloroplast stroma MapMan: 8.3 TCA / org. transformation.carbonic anhydrases  CATALYTIC ACTIVITY: H(2)CO(3) = CO(2) + H(2)O. SIMILARITY: Belongs to the beta-class carbonic anhydrase family.
   enzyme: carbonate dehydratase [Zea mays], encoded by Zm00001d044096, cah1 (Zm00001d044099)
   follows step 12

Genes (34): AOAT1, TAA1, AOAT4, AlaAT-2, AT1G72330, alt7, AOAT2, alt8, pdk1 cytosol, PPC3, ACS12, ASP2, AT5G11520, ASP1, ACS10, AT1G62800, AT2G22250, ASP5, AAT3, Zm00001d018386, AAT2, G-61, me1, NADP-ME2, NADP-ME4, me2, NADP-ME1, NADP-ME3, PCK1, PEPCK, Zm00001d028471, Cre12.g485050, Zm00001d044096, cah1

Identifier: PWY-7117
Pathway class: Photosynthesis
Expected taxonomic range: Poaceae
References: PMID 17337522, 8215437, 20188622

Summary:
RUBISCO (ribulose bisphosphate carboxylase/oxygenase) has both carboxylase (photosynthetic CO2 fixation) and oxygenase (photorespiration) activities. The carboxylase activity requires high CO2/O2 ratio to fix CO2, whereas the oxygenase activity acts at a decreased CO2/O2 ratio. At the time when RUBISCO first evolved, atmospheric CO2 concentration was very high and favored its carboxylase activity. However, later in evolution, atmospheric O2 began to rise and RUBISCO's oxygenase activity increased while carboxylase activity decreased. At current CO2 levels, photorespiration can reduce photosynthesis by more than 40%. C4 plants have evolved to respond to lowered CO2 level. The C4 photosynthetic carbon assimilation cycle depends on a specific Kranz anatomy to transport CO2 from the mesophyll cells to bundle sheath cells via C4 acids. Once inside the bundle sheath cells, CO2 is released from the C4 acids and thus generates a much higher concentration of CO2 to achieve a suppression of photorespiration and maximization of photosynthesis. There are at least three variations of the C4 photosynthetic carbon assimilation cycle in plants, namely the NADP-ME, NAD-ME, or PEPCK type. The major difference between the NADP- and NAD-ME types is the cosubstrate (NADP v.s. NAD) used by the malic enzyme that releases CO2 from malate. The PEPCK type employs a phosphoenolpyruvate carboxykinase to release CO2 from the C4 acid oxaloacetate (OAA). Depicted here is the PEPCK (phosphoenolpyruvate carboxykinase) variant. Note that the pathway spans two cell types, mesophyll and bundle sheath. The initial CO2 fixation occurs in the mesophyll cells in the form of OAA which is subsequently converted to aspartate. Aspartate enters the bundle sheath cells and is converted to back to OAA. Inside the bundle sheathe cells CO2 is released from OAA by PEPCK. Pyruvate reenters the mesophyll cells and replenishes phosphoenolpyruvate. While not all OAAs initially formed in the mesophyll cells following carbon fixation are converted to aspartate. Some are converted to malate. Malate enters the bundle sheath cells and releases CO2 by a malic enzyme, similar to the NAD-ME C4 pathway. The major reason for a NAD-ME portion of C4 pathway in the PEPCK type is to provide NADH in the bundle sheath cells [PMID 20188622]. NADH can be used for the production of ATP that is required to drive the PEPCK reaction.
